Premature cell differentiation leads to decline, neural progenitor cells
Key event relationship 3107, AOP-Wiki
Upstream event: Premature cell differentiation
Downstream event: decline, neural progenitor cells

Part of:
- Ionizing radiation-induced DNA damage leads to microcephaly via apoptosis and premature cell differentiation (AOP 441)